13-deoxydaunorubicin hydroxylase
Rhea reaction RHEA:37847

Enzyme classification: EC 1.14.13.181, 13-deoxydaunorubicin hydroxylase
Equation: 13-dihydrodaunorubicin + NADPH + O2 + H(+) = daunorubicin + NADP(+) + 2 H2O
Participants:
- 13-dihydrodaunorubicin [13-dihydrodaunorubicin(1+)]: CHEBI:75296; formula C27H32NO10, charge 1; SMILES COc1cccc2c1C(=O)c1c(O)c3c(c(O)c1C2=O)C[C@@](O)(C(C)O)C[C@@H]3O[C@H]1C[C@H]([NH3+])[C@H](O)[C@H](C)O1
- NADPH [NADPH(4−)]: CHEBI:57783; formula C21H26N7O17P3, charge -4; SMILES NC(=O)C1=CN([C@@H]2O[C@H](COP(=O)([O-])OP(=O)([O-])OC[C@H]3O[C@@H](n4cnc5c(N)ncnc54)[C@H](OP(=O)([O-])[O-])[C@@H]3O)[C@@H](O)[C@H]2O)C=CC1
- O2 [dioxygen]: CHEBI:15379; formula O2, charge 0; SMILES O=O
- H(+) [hydron]: CHEBI:15378; formula H, charge 1; SMILES [H+]
- daunorubicin [daunorubicin(1+)]: CHEBI:64677; formula C27H30NO10, charge 1; SMILES COc1cccc2c1C(=O)c1c(O)c3c(c(O)c1C2=O)C[C@@](O)(C(C)=O)C[C@@H]3O[C@H]1C[C@H]([NH3+])[C@H](O)[C@H](C)O1
- NADP(+) [NADP(3−)]: CHEBI:58349; formula C21H25N7O17P3, charge -3; SMILES NC(=O)c1ccc[n+]([C@@H]2O[C@H](COP(=O)([O-])OP(=O)([O-])OC[C@H]3O[C@@H](n4cnc5c(N)ncnc54)[C@H](OP(=O)([O-])[O-])[C@@H]3O)[C@@H](O)[C@H]2O)c1
- 2 x H2O [water]: CHEBI:15377; formula H2O, charge 0; SMILES O
Reaction SMILES (left to right): COC1=C2C(=O)C3=C(O)C4=C(C[C@@](O)(C(C)O)C[C@@H]4O[C@H]4C[C@H]([NH3+])[C@H](O)[C@H](C)O4)C(O)=C3C(=O)C2=CC=C1.NC(=O)C1=CN([C@@H]2O[C@H](COP(=O)([O-])OP(=O)([O-])OC[C@H]3O[C@@H](N4C=NC5=C4N=CN=C5N)[C@H](OP(=O)([O-])[O-])[C@@H]3O)[C@@H](O)[C@H]2O)C=CC1.O=O.[H+]>>COC1=C2C(=O)C3=C(O)C4=C(C[C@@](O)(C(C)=O)C[C@@H]4O[C@H]4C[C@H]([NH3+])[C@H](O)[C@H](C)O4)C(O)=C3C(=O)C2=CC=C1.NC(=O)C1=CC=C[N+]([C@@H]2O[C@H](COP(=O)([O-])OP(=O)([O-])OC[C@H]3O[C@@H](N4C=NC5=C4N=CN=C5N)[C@H](OP(=O)([O-])[O-])[C@@H]3O)[C@@H](O)[C@H]2O)=C1.[H]O[H].[H]O[H]
Status: approved, chemically balanced.
Cross-references: MetaCyc RXN-14830; KEGG R06689

Enzymes curated in Swiss-Prot (3 proteins, 3 organisms):
- Streptomyces peucetius: doxA, Cytochrome P-450 monooxygenase DoxA (Q9ZAU3; experimental; PMID:9864344)
- Streptomyces peucetius subsp. caesius: doxA, Cytochrome P-450 monooxygenase DoxA (Q93MI2; experimental; PMID:5365804)
- Streptomyces sp. (strain C5): doxA, Cytochrome P-450 monooxygenase DoxA (Q59971; experimental; PMID:11463295, PMID:8655530, PMID:9098063, PMID:9864343)

Literature: PMID:9864343, PMID:11463295, PMID:9098063
